EC 3.7.1.25: 2-hydroxy-6-oxohepta-2,4-dienoate hydrolase (BRENDA)
BRENDA pathways: aerobic toluene degradation
MetaCyc pathways: 2-nitrotoluene degradation; toluene degradation II (aerobic) (via 4-methylcatechol); toluene degradation to 2-hydroxypentadienoate (via toluene-cis-diol); toluene degradation to 2-hydroxypentadienoate I (via o-cresol)
KEGG pathways: Microbial metabolism in diverse environments

Khajamohiddin, S.; Babu, P.S.; Chakka, D.; Merrick, M.; Bhaduri, A.; Sowdhamini, R.; Siddavattam, D. A novel meta-cleavage product hydrolase from Flavobacterium sp. ATCC27551 (2006), Biochem. Biophys. Res. Commun., 351, 675-681 .
Organisms: Sphingobium fuliginis ATCC 27551
Natural substrates and products: (2Z,4E)-2-hydroxy-6-oxohepta-2,4-dienoate + H2O -> (2Z)-2-hydroxypenta-2,4-dienoate + acetate; 2-hydroxy-5-methylmuconic semialdehyde + H2O -> ?; 2-hydroxymuconic semialdehyde + H2O -> ?
Names used: MfhA

Jun, S.Y.; Fushinobu, S.; Nojiri, H.; Omori, T.; Shoun, H.; Wakagi, T. Improving the catalytic efficiency of a meta-cleavage product hydrolase (CumD) from Pseudomonas fluorescens IP01 (2006), Biochim. Biophys. Acta, 1764, 1159-1166 .
Organisms: Pseudomonas putida
Natural substrates and products: (2Z,4E)-2-hydroxy-6-oxohepta-2,4-dienoate + H2O -> (2Z)-2-hydroxypenta-2,4-dienoate + acetate
Names used: meta-cleavage product hydrolase; TodF

Menn, F.M.; Zylstra, G.J.; Gibson, D.T. Location and sequence of the todF gene encoding 2-hydroxy-6-oxohepta-2,4-dienoate hydrolase in Pseudomonas putida F1 (1991), Gene, 104, 91-94 .
Organisms: Pseudomonas putida
Natural substrates and products: (2Z,4E)-2-hydroxy-6-oxohepta-2,4-dienoate + H2O -> (2Z)-2-hydroxypenta-2,4-dienoate + acetate
Subunits: x * 30753, calculated from amino acid sequence
Names used: TodF

Duggleby, C.; Williams, P. Purification and some properties of the 2-hydroxy-6-oxohepta-2,4-dienoate hydrolase (2-hydroxymuconic semialdehyde hydrolase) encoded by the TOL plasmid pWW0 from Pseudomonas putida mt-2 (1986), J. Gen. Microbiol., 132, 717-726 .
Organisms: Pseudomonas putida, Pseudomonas putida ATCC 33015
Protein: mt-2 [Pseudomonas putida, Pseudomonas putida ATCC 33015]
Natural substrates and products: (2Z,4E)-2-hydroxy-6-oxohepta-2,4-dienoate + H2O -> (2Z)-2-hydroxypenta-2,4-dienoate + acetate [Pseudomonas putida, Pseudomonas putida ATCC 33015]
Substrates and products: (2Z,4E)-2-hydroxy-6-oxohepta-2,4-dienoate + H2O -> (2Z)-2-hydroxypenta-2,4-dienoate + acetate (100% activity) [Pseudomonas putida, Pseudomonas putida ATCC 33015]
Activators (+): neither EDTA, 2,2'-bipyridyl nor diethyldithiocarbamate have any effect upon enzyme activity. The activity is unaffected by reduced glutathione, 2-mercaptoethanol or L-cysteine (all at 1 mM) [Pseudomonas putida]
Inhibitors (-): Ag+ (Ag+ concentrations in the range 0.001-0.01 mM lower the activity to less than 50% of its uninhibited value) [Pseudomonas putida]; Cu2+ (Cu2+ concentrations in the range 0.001-0.01 mM lower the activity to less than 50% of its uninhibited value) [Pseudomonas putida]; iodoacetamide (2 mM iodoacetate inhibits the enzyme activity to 50% or less of its uninhibited value after 15 min incubation with the enzyme at 0°C) [Pseudomonas putida]; p-chloromercuribenzoate (0.2 mM p-chloromercuribenzoate inhibits the enzyme activity to 50% or less of its uninhibited value immediately after incubation with the enzyme at 0°C) [Pseudomonas putida]; sodium arsenite (0.2 mM sodium arsenite inhibits the enzyme activity to 50% or less of its uninhibited value after 15 min incubation with the enzyme at 0°C) [Pseudomonas putida]
KM: 0.036 mM for (2Z,4E)-2-hydroxy-6-oxohepta-2,4-dienoate (at pH 7.5 and 25°C) [Pseudomonas putida]
Specific activity: 0.58 µmol/min/mg (cell-free extract, at pH 7.5 and 25°C) [Pseudomonas putida]; 48 µmol/min/mg (after 82.8fold purification, at pH 7.5 and 25°C) [Pseudomonas putida]
Subunits: homodimer (31000-33000, SDS-PAGE) [Pseudomonas putida]
Molecular weight: 65000 Da (gel filtration) [Pseudomonas putida]
pH optimum: 7.5 [Pseudomonas putida]
pI: 4.7 (isoelectric focusing) [Pseudomonas putida]
pH stability: 5.5-9 (the enzyme is fairly stable to pH values between 5.5 to 9.0, with maximum stability at 7.0 to 8.0. Loss of activity is rapid at pH values below 5.0 and above 9.5) [Pseudomonas putida]
Purification: ammonium sulfate precipitation, CM-cellulose column chromatography, DEAE-cellulose column chromatography, Sephadex G-100 gel filtration, and QAE-Sephadex A-50 gel filtration [Pseudomonas putida]
Names used: 2-hydroxymuconic semialdehyde hydrolase [Pseudomonas putida]; HOD hydrolase [Pseudomonas putida]

Bayly, R.; Diberardino, D.; Hughes, E.; Skurray, R. The purification and properties of two isofunctional 2-hydroxy-6-oxohepta-2,4-dienoate hydrolases from Alcaligenes eutrophus strain 345 (1987), J. Gen. Microbiol., 133, 815-822 .
Organisms: Cupriavidus necator, Cupriavidus necator ATCC 17707
Natural substrates and products: (2Z,4E)-2-hydroxy-6-oxohepta-2,4-dienoate + H2O -> (2Z)-2-hydroxypenta-2,4-dienoate + acetate [Cupriavidus necator, Cupriavidus necator ATCC 17707]
Substrates and products: 2-hydroxy-5-methylmuconic semialdehyde + H2O -> ? [Cupriavidus necator, Cupriavidus necator ATCC 17707]; 2-hydroxymuconic semialdehyde + H2O -> ? [Cupriavidus necator, Cupriavidus necator ATCC 17707]
Metals and ions: Mn2+ (isoform HODHII activity is stimulated to a level about 50% higher when Mn2+ is present) [Cupriavidus necator]
Activators (+): EDTA shows no significant stimulatory effect [Cupriavidus necator]
Inhibitors (-): Cu2+ [Cupriavidus necator]; Mn2+ (the activity of isoform HODHI is decreased by about 50% in the presence of Mn2+) [Cupriavidus necator]; EDTA shows no significant inhibitory effect [Cupriavidus necator]; p-chloromercuribenzoate (isoform HODHI is inactivated to a much greater extent (90%) by p-chloromercuribenzoate than is isoform HODHII (35%)) [Cupriavidus necator]; Zn2+ [Cupriavidus necator]
KM: 0.0012 mM for 2-hydroxymuconic semialdehyde (isoform HODHI, at pH 7.6 and 23°C) [Cupriavidus necator]; 0.058 mM for (2Z,4E)-2-hydroxy-6-oxohepta-2,4-dienoate (isoform HODHI, at pH 7.6 and 23°C) [Cupriavidus necator]; 0.36 mM for (2Z,4E)-2-hydroxy-6-oxohepta-2,4-dienoate (isoform HODHII, at pH 7.6 and 23°C) [Cupriavidus necator]; 62 mM for 2-hydroxymuconic semialdehyde (isoform HODHII, at pH 7.6 and 23°C) [Cupriavidus necator]
Subunits: homotrimer (3 * 34400, isoform HODHI, SDS-PAGE) [Cupriavidus necator]; homotrimer (3 * 36700, isoform HODHII, SDS-PAGE) [Cupriavidus necator]
Molecular weight: 104000 Da (isoform HODHI, gel filtration) [Cupriavidus necator]; 116000 Da (isoform HODHII, gel filtration) [Cupriavidus necator]
pH optimum: 8.6 [Cupriavidus necator]
pH range: 5-10 (both isoforms are active between pH 5.0 and 10.0. There is a marked decrease in activity above pH 9.0. At pH 7.6, the activity of isoform HODHI and HODHII is about 75-80% of that at pH 8.6) [Cupriavidus necator]
Thermal stability: 45 °C (no activity of isoforms HODHII is present after treatment for 2 min at 45°C and isoform HODHI is inactivated after 4 min at the same temperature) [Cupriavidus necator]
Purification: ammonium sulfate precipitation, DEAE-cellulose column chromatography, Sephadex G200 gel filtration, DEAE Sepharose column chromatography, and Sephadex G-150 gel filtration (isoform HODHI only) [Cupriavidus necator]
Names used: HOD hydrolase [Cupriavidus necator]; HODHI (isoform) [Cupriavidus necator]; HODHII (isoform) [Cupriavidus necator]

Riddle, R.; Gibbs, P.; Willson, R.; Benedik, M. Purification and properties of 2-hydroxy-6-oxo-6(2'-aminophenyl)hexa-2,4-dienoic acid hydrolase involved in microbial degradation of carbazole (2003), Protein Expr. Purif., 28, 182-189 .
Organisms: Pseudomonas sp., Pseudomonas sp. LD2
Substrates and products: 2-hydroxy-6-oxo-6-(2'-aminophenyl)hexa-2,4-dienoate + H2O -> 2-hydroxypenta-2,4-dienoate + benzoate [Pseudomonas sp., Pseudomonas sp. LD2]
Cofactors: the enzyme has no cofactor requirement [Pseudomonas sp.]
KM: 0.0046 mM for 2-hydroxy-6-oxo-6-(2'-aminophenyl)hexa-2,4-dienoate (at pH 7.0 and 60°C) [Pseudomonas sp.]
Subunits: homodimer [Pseudomonas sp.]
pH optimum: 7 [Pseudomonas sp.]
pH range: 6.5-10.5 (the enzyme exhibits activity between pH 6.5 and 10.5) [Pseudomonas sp.]
Temperature optimum: 60 °C [Pseudomonas sp.]
Cloning: expressed in Escherichia coli [Pseudomonas sp.]
Purification: immobilized metal affinity column chromatography [Pseudomonas sp.]
Names used: 2-hydroxy-6-oxo-6(2'-aminophenyl)hexa-2,4-dienoic acid hydrolase [Pseudomonas sp.]; HOPDA hydrolase [Pseudomonas sp.]